Reaction: 2-Lysolecithin (MNXM1108000) = 3-Lysolecithin (MNXM733538)
Not balanced or not checked.
Compounds:
- 2-Lysolecithin (MNXM1108000; seedM:cpd02601), C9H19NO7P*, charge 0, SMILES [*]C(=O)OCC(O)COP(=O)([O-])OCC[N+](C)(C)C
- 3-Lysolecithin (MNXM733538; seedM:cpd02603), C9H19NO7P*, charge 0, SMILES [*]C(=O)O[C@H](CO)COP(=O)([O-])OCC[N+](C)(C)C

The same reaction in each source database:
- ModelSEED: 3-Lysolecithin = 2-Lysolecithin

Names: Lysolecithin 2,3-acylmutase; R03334; lysolecithin acylmutase
EC numbers: 5.4.1.1 (lysolecithin acylmutase)
Source identifiers: ModelSEED rxn02391
MetaNetX MNXR148104
